GP1BA
Organism: Homo sapiens

Complexes listed under this subunit:
- GP1BA x2 [PDB; PDB:1gwb, PDB:1qyy, PDB:4yr6, PDB:1m0z]
- vWF-GPIb complex: VWF x4, GP1BA x4 [CORUM, PDB; PMID 7887899; PDB:4c2b, PDB:1m10, PDB:1sq0, PDB:4c2a]